Ortholog: tagatose 1,6-diphosphate aldolase
KEGG ortholog K01635
Symbol: lacD
EC: 4.1.2.40

Reactions catalysed:
D-Tagatose 1,6-bisphosphate <=> Glycerone phosphate + D-Glyceraldehyde 3-phosphate (R01069)

Pathways:
Galactose metabolism (map00052)
Metabolic pathways (map01100)
Quorum sensing (map02024)

Functional classification:
Enzymes > 4. Lyases > 4.1  Carbon-carbon lyases > 4.1.2  Aldehyde-lyases > 4.1.2.40  tagatose-bisphosphate aldolase

Cross-references:
COG: COG3684
GO: 0009025

References:
van Rooijen RJ et al. Molecular cloning, characterization, and nucleotide sequence of the tagatose 6-phosphate pathway gene cluster of the lactose operon of Lactococcus lactis. J Biol Chem 266:7176-81 (1991) PMID:1901863
